EC 4.1.99.5: aldehyde oxygenase (deformylating) (BRENDA) (part 3 of 3)
Reaction: a long-chain aldehyde + O2 + 2 NADPH + 2 H+ = an alkane + formate + H2O + 2 NADP+

Rajakovich, L.J.; N?rgaard, H.; Warui, D.M.; Chang, W.C.; Li, N.; Booker, S.J.; Krebs, C.; Bollinger, J.M.; Pandelia, M.E. Rapid reduction of the diferric-peroxyhemiacetal intermediate in aldehyde-deformylating oxygenase by a cyanobacterial ferredoxin evidence for a free-radical mechanism (2015), J. Am. Chem. Soc., 137, 11695-11709 .
Organisms: Nostoc punctiforme, Nostoc punctiforme ATCC 29133 / PCC 73102
Protein: Npun_R1711 (B2J1M1) [Nostoc punctiforme, Nostoc punctiforme ATCC 29133 / PCC 73102]
Reaction and mechanism: octadecanal + O2 + 2 NADPH + 2 H+ = heptadecane + formate + H2O + 2 NADP+ (aldehyde-deformylating oxygenase (ADO) catalyzes conversion of a fatty aldehyde to the corresponding alk(a/e)ne and formate, consuming four electrons and one molecule of O2 per turnover and incorporating one atom from O2 into the formate coproduct. A cyanobacterial [2Fe-2S] ferredoxin (PetF), reduced by ferredoxin-NADP+ reductase (FNR) using NADPH, is implicated. Rapid reduction of the diferric-peroxyhemiacetal intermediate in ADO by a cyanobacterial ferredoxin. The enzyme follows a free-radical mechanism via radical and Fe2 III/III?PHA intermediate, reaction overview) [Nostoc punctiforme]
Natural substrates and products: a long-chain aldehyde + O2 + 2 NADPH + 2 H+ -> an alkane + formate + H2O + 2 NADP+ [Nostoc punctiforme, Nostoc punctiforme ATCC 29133 / PCC 73102]
Substrates and products: a long-chain aldehyde + O2 + 2 NADPH + 2 H+ -> an alkane + formate + H2O + 2 NADP+ (ADO activity is dependent upon a continuous supply of electrons, both for reduction of the Fe2 III/III form of the cofactor back to the O2-reactive Fe2 II/II state and during conversion of the Fe2 III/III-PHA intermediate state to the product complex) [Nostoc punctiforme, Nostoc punctiforme ATCC 29133 / PCC 73102]; aldehyde-deformylating oxygenase (ADO) catalyzes conversion of a fatty aldehyde to the corresponding alk(a/e)ne and formate, consuming four electrons and one molecule of O2 per turnover and incorporating one atom from O2 into the formate coproduct. A cyanobacterial [2Fe-2S] ferredoxin (PetF), reduced by ferredoxin-NADP+ reductase (FNR) using NADPH, is implicated. Rapid reduction of the diferric-peroxyhemiacetal intermediate in ADO by a cyanobacterial ferredoxin. The enzyme follows a free-radical mechanism. Both the diferric form of Nostoc punctiforme ADO and its (putative) diferric-peroxyhemiacetal intermediate are reduced much more rapidly by Synechocystis sp. PCC6803 PetF than by the previously employed chemical reductant, 1-methoxy-5-methylphenazinium methyl sulfate. The yield of formate and alkane per reduced PetF approaches its theoretical upper limit when reduction of the intermediate is carried out in the presence of FNR. Reduction of the intermediate by either system leads to accumulation of a substrate-derived peroxyl radical as a result of off-pathway trapping of the C2-alkyl radical intermediate by excess O2, which consequently diminishes the yield of the hydrocarbon product. A sulfinyl radical located on residue Cys71 also accumulates with short-chain aldehydes [Nostoc punctiforme, Nostoc punctiforme ATCC 29133 / PCC 73102]; n-decanal + O2 + 2 NADPH + 2 H+ -> n-nonane + formate + H2O + 2 NADP+ [Nostoc punctiforme, Nostoc punctiforme ATCC 29133 / PCC 73102]; n-octanal + O2 + 2 NADPH + 2 H+ -> n-heptane + formate + H2O + 2 NADP+ [Nostoc punctiforme, Nostoc punctiforme ATCC 29133 / PCC 73102]
Cofactors: Ferredoxin (identification of Synechocystis sp. PC 6803 ssl0020 ferredoxin, PetF, UniProt ID P27320, as an efficient ADO reductant, overview) [Nostoc punctiforme]; NADPH [Nostoc punctiforme]
Metals and ions: Fe2+ (nonheme-diiron enzyme) [Nostoc punctiforme]
Function: physiological function (aldehyde-deformylating oxygenase (ADO) is a ferritin-like nonheme-diiron enzyme that catalyzes the last step in a pathway through which fatty acids are converted into hydrocarbons in cyanobacteria) [Nostoc punctiforme]
pH optimum: 7.5 (assay at) [Nostoc punctiforme]
Temperature optimum: 5 °C (assay at) [Nostoc punctiforme]
Names used: ADO [Nostoc punctiforme]; aldehyde-deformylating oxygenase [Nostoc punctiforme]

Shokri, A.; Que, L. Conversion of aldehyde to alkane by a peroxoiron(III) complex a functional model for the cyanobacterial aldehyde-deformylating oxygenase (2015), J. Am. Chem. Soc., 137, 7686-7691 .
Organisms: Prochlorococcus marinus, Prochlorococcus marinus MIT 9313
Protein: PMT_1231 (Q7V6D4) [Prochlorococcus marinus, Prochlorococcus marinus MIT 9313]
Reaction and mechanism: octadecanal + O2 + 2 NADPH + 2 H+ = heptadecane + formate + H2O + 2 NADP+ (reaction mechanism, overview) [Prochlorococcus marinus]
Natural substrates and products: a long-chain aldehyde + O2 + 2 NADPH + 2 H+ -> an alkane + formate + H2O + 2 NADP+ [Prochlorococcus marinus, Prochlorococcus marinus MIT 9313]
Substrates and products: a long-chain aldehyde + O2 + 2 NADPH + 2 H+ -> an alkane + formate + H2O + 2 NADP+ (C-H-bond-formation by enzyme cADO. The enzyme requires O2 to carry out the oxidative deformylation of substrate to form alkane and formate. The formate product derives an O atom from O2 and retains the aldehyde C-H bond, and the terminal methyl group of the alkane product incorporates an H atom from solvent) [Prochlorococcus marinus, Prochlorococcus marinus MIT 9313]; cyanobacterial aldehyde-deformylating oxygenase (cADO) converts long-chain fatty aldehydes to alkanes via a proposed diferric-peroxo intermediate that carries out the oxidative deformylation of the substrate. The synthetic iron(III)-peroxo complex [FeIII(eta2deltaO2)(TMC)]+ (TMC is tetramethylcyclam) causes a similar transformation in the presence of a suitable H atom donor, thus serving as a functional model for cADO, reaction analysis with undecanal as substrate, detailed overview. Mechanistic studies suggest that the H atom donor can intercept the incipient alkyl radical formed in the oxidative deformylation step in competition with the oxygen rebound step typically used by most oxygenases for forming C-O bonds [Prochlorococcus marinus, Prochlorococcus marinus MIT 9313]; n-undecanal + O2 + 2 NADPH + 2 H+ -> n-decane + formate + H2O + 2 NADP+ [Prochlorococcus marinus, Prochlorococcus marinus MIT 9313]
Cofactors: NADPH [Prochlorococcus marinus]
Metals and ions: Fe2+ (nonheme di-iron center) [Prochlorococcus marinus]
Function: evolution (structurally, the cADO enzyme belongs to the family of ferritin-like nonheme diiron-carboxylate enzymes that include methane monooxygenase (MMO), class I ribonucleotide reductase (RNR), and stearoyl-acyl carrier protein ?9-desaturase (DELTA9D), all of which share a common Fe2(His)2(O2CR)4 active site) [Prochlorococcus marinus]; the synthetic iron(III)-peroxo complex [FeIII(eta2deltaO2)(TMC)]+ (TMC is tetramethylcyclam) causes a similar transformation in the presence of a suitable H atom donor, thus serving as a functional model for cADO, reaction analysis with undecanal with [FeIII(TMC)(delta2deltaO2)]+, detailed overview [Prochlorococcus marinus]
Subunits: enzyme structure analysis [Prochlorococcus marinus]
Application: biofuel production (the conversion of long-chain fatty aldehydes to corresponding alkanes, that is catalyzed by cyanobacterial aldehyde-deformylating oxygenase (cADO), is probably useful for production of biofuel) [Prochlorococcus marinus]
Names used: cADO [Prochlorococcus marinus]; cyanobacterial aldehyde-deformylating oxygenase [Prochlorococcus marinus]; PMT_1231 [Prochlorococcus marinus]

Patrikainen, P.; Carbonell, V.; Thiel, K.; Aro, E.M.; Kallio, P. Comparison of orthologous cyanobacterial aldehyde deformylating oxygenases in the production of volatile C3-C7 alkanes in engineered E. coli (2017), Metab. Eng. Commun., 5, 9-18 .
Organisms: Nostoc punctiforme, Nostoc punctiforme ATCC 29133 / PCC 73102, Prochlorococcus marinus, Prochlorococcus marinus MIT 9313, Synechococcus sp. RS9917, Synechocystis sp. PCC 6803
Protein: Npun_R1711 (B2J1M1) [Nostoc punctiforme, Nostoc punctiforme ATCC 29133 / PCC 73102]; PMT_1231 (Q7V6D4) [Prochlorococcus marinus, Prochlorococcus marinus MIT 9313]; A3Z5H6 [Synechococcus sp. RS9917]; sll0208 (Q55688) [Synechocystis sp. PCC 6803]
Natural substrates and products: a long-chain aldehyde + O2 + 2 NADPH + 2 H+ -> an alkane + formate + H2O + 2 NADP+ [Nostoc punctiforme, Prochlorococcus marinus, Synechocystis sp. PCC 6803, Synechococcus sp. RS9917, Nostoc punctiforme ATCC 29133 / PCC 73102, Prochlorococcus marinus MIT 9313]
Substrates and products: GC-MS analysis of the volatile alkane products [Nostoc punctiforme, Prochlorococcus marinus, Synechocystis sp. PCC 6803, Synechococcus sp. RS9917, Nostoc punctiforme ATCC 29133 / PCC 73102, Prochlorococcus marinus MIT 9313]; n-butanal + O2 + 2 NADPH + 2 H+ -> n-propane + formate + H2O + 2 NADP+ [Nostoc punctiforme, Prochlorococcus marinus, Synechocystis sp. PCC 6803, Synechococcus sp. RS9917, Nostoc punctiforme ATCC 29133 / PCC 73102, Prochlorococcus marinus MIT 9313]; n-hexanal + O2 + 2 NADPH + 2 H+ -> n-pentane + formate + H2O + 2 NADP+ [Nostoc punctiforme, Prochlorococcus marinus, Synechocystis sp. PCC 6803, Synechococcus sp. RS9917, Nostoc punctiforme ATCC 29133 / PCC 73102, Prochlorococcus marinus MIT 9313]; n-octanal + O2 + 2 NADPH + 2 H+ -> n-heptane + formate + H2O + 2 NADP+ [Nostoc punctiforme, Prochlorococcus marinus, Synechocystis sp. PCC 6803, Synechococcus sp. RS9917, Nostoc punctiforme ATCC 29133 / PCC 73102, Prochlorococcus marinus MIT 9313]
Cofactors: NADPH [Nostoc punctiforme, Prochlorococcus marinus, Synechocystis sp. PCC 6803, Synechococcus sp. RS9917]
Variants: A134F (site-directed mutagenesis, the mutant shows slightly increased activity compared to wild-type) [Prochlorococcus marinus]; installation of a recombinant hydrocarbon production system in Escherichia coli strain BL21(DE3)DELTAyqhDDELTAahr for production of n-alkanes by a combinant ion of four enzymes, i.e. aldehyde deformylating oxygenase (from Nostoc punctiforme ), ferredoxin (from Synechocystis), phosphopantetheinyl transferase (from Bacillus subtilis) and carboxylic acid reductase (from Mycobacterium marinum), method optimization and evaluation, overview. GC-MS analysis of the volatile alkanes produced. Comparison of ADO orthologues from different origins in hydrocarbon biosynthesis in vivo [Nostoc punctiforme]; installation of a recombinant hydrocarbon production system in Escherichia coli strain BL21(DE3)DELTAyqhDDELTAahr for production of n-alkanes by a combinant ion of four enzymes, i.e. aldehyde deformylating oxygenase (from Prochlorococcus marinus, wild-type and mutant A134F), ferredoxin (from Synechocystis), phosphopantetheinyl transferase (from Bacillus subtilis) and carboxylic acid reductase (from Mycobacterium marinum), method optimization and evaluation, overview. GC-MS analysis of the volatile alkanes produced. Comparison of ADO orthologues from different origins in hydrocarbon biosynthesis in vivo [Prochlorococcus marinus]; installation of a recombinant hydrocarbon production system in Escherichia coli strain BL21(DE3)DELTAyqhDDELTAahr for production of n-alkanes by a combinant ion of four enzymes, i.e. aldehyde deformylating oxygenase (from Synechococcus sp. RS9917), ferredoxin (from Synechocystis), phosphopantetheinyl transferase (from Bacillus subtilis) and carboxylic acid reductase (from Mycobacterium marinum), method optimization and evaluation, overview. GC-MS analysis of the volatile alkanes produced. Comparison of ADO orthologues from different origins in hydrocarbon biosynthesis in vivo [Synechococcus sp. RS9917]; installation of a recombinant hydrocarbon production system in Escherichia coli strain BL21(DE3)DELTAyqhDDELTAahr for production of n-alkanes by a combinant ion of four enzymes, i.e. aldehyde deformylating oxygenase (from Synechocystis sp. PCC 6803), ferredoxin (from Synechocystis), phosphopantetheinyl transferase (from Bacillus subtilis) and carboxylic acid reductase (from Mycobacterium marinum), method optimization and evaluation, overview. GC-MS analysis of the volatile alkanes produced. Comparison of ADO orthologues from different origins in hydrocarbon biosynthesis in vivo [Synechocystis sp. PCC 6803]
Cloning: recombinant expression of codon-optimized His-tagged enzyme in Escherichia coli strain BL21(DE3)DELTAyqhDDELTAahr, simultaneous coexpression with four enzymes required in the alkane pathway: aldehyde deformylating oxygenase (from Prochlorococcus marinus), ferredoxin (from Synechocystis), phosphopantetheinyl transferase (from Bacillus subtilis) and carboxylic acid reductase (from Mycobacterium marinum), expression analysis [Prochlorococcus marinus]; recombinant expression of His-tagged enzyme in Escherichia coli strain BL21(DE3)DELTAyqhDDELTAahr, simultaneous coexpression with four enzymes required in the alkane pathway: aldehyde deformylating oxygenase (from Synechococcus sp. RS9917), ferredoxin (from Synechocystis), phosphopantetheinyl transferase (from Bacillus subtilis) and carboxylic acid reductase (from Mycobacterium marinum), expression analysis [Synechococcus sp. RS9917]; recombinant expression of His-tagged enzyme in Escherichia coli strain BL21(DE3)DELTAyqhDDELTAahr, simultaneous coexpression with four enzymes required in the alkane pathway: aldehyde deformylating oxygenase (from Synechocystis sp. PCC 6803), ferredoxin (from Synechocystis), phosphopantetheinyl transferase (from Bacillus subtilis) and carboxylic acid reductase (from Mycobacterium marinum), expression analysis [Synechocystis sp. PCC 6803]; recombinant expression of His-tagged enzyme in Escherichia coli strain BL21(DE3)DELTAyqhDDELTAahr, simultaneous coexpression with four enzymes required in the alkane pathway: aldehyde deformylating oxygenase, ferredoxin (from Synechocystis), phosphopantetheinyl transferase (from Bacillus subtilis) and carboxylic acid reductase (from Mycobacterium marinum), expression analysis [Nostoc punctiforme]
Names used: ADO [Nostoc punctiforme, Prochlorococcus marinus, Synechocystis sp. PCC 6803, Synechococcus sp. RS9917]; aldehyde deformylating oxygenase [Nostoc punctiforme, Prochlorococcus marinus, Synechocystis sp. PCC 6803, Synechococcus sp. RS9917]; cyanobacterial aldehyde deformylating oxygenase [Nostoc punctiforme, Prochlorococcus marinus, Synechocystis sp. PCC 6803, Synechococcus sp. RS9917]; PMT_1231 [Prochlorococcus marinus]; RS9917_09941 [Synechococcus sp. RS9917]

Hayashi, Y.; Yasugi, F.; Arai, M. Role of cysteine residues in the structure, stability, and alkane producing activity of cyanobacterial aldehyde deformylating oxygenase (2015), PLoS ONE, 10, e0122217 .
Organisms: Nostoc punctiforme, Nostoc punctiforme ATCC 29133 / PCC 73102
Protein: Npun_R1711 (B2J1M1) [Nostoc punctiforme, Nostoc punctiforme ATCC 29133 / PCC 73102]
Natural substrates and products: a long-chain aldehyde + O2 + 2 NADPH + 2 H+ -> an alkane + formate + H2O + 2 NADP+ [Nostoc punctiforme, Nostoc punctiforme ATCC 29133 / PCC 73102]
Substrates and products: GC-MS measurements and identification of products [Nostoc punctiforme, Nostoc punctiforme ATCC 29133 / PCC 73102]; n-hexadecanal + O2 + 2 NADPH + 2 H+ -> pentadecane + formate + H2O + 2 NADP+ [Nostoc punctiforme, Nostoc punctiforme ATCC 29133 / PCC 73102]; n-octadecanal + O2 + 2 NADPH + 2 H+ -> heptadecane + formate + H2O + 2 NADP+ [Nostoc punctiforme, Nostoc punctiforme ATCC 29133 / PCC 73102]; n-octadecenal + O2 + 2 NADPH + 2 H+ -> 1-heptadecene + formate + H2O + 2 NADP+ [Nostoc punctiforme, Nostoc punctiforme ATCC 29133 / PCC 73102]
Cofactors: NADPH [Nostoc punctiforme]
Metals and ions: Fe2+ (di-iron center, the amount of hydrocarbons produced in recombinant Escherichia coli is decreased when the iron concentration in the M9 medium is decreased. The Cys-to-Ala/Ser mutations do not affect the iron binding to the enzyme) [Nostoc punctiforme]
KM: Michaelis-Menten kinetics [Nostoc punctiforme]
Function: malfunction (C71A/S mutations reduce the hydrocarbon producing activity of AD and facilitate the formation of a dimer, while mutations at Cys107 and Cys117 do not affect the hydrocarbon producing activity of the enzyme. The Cys-to-Ala/Ser mutations do not affect the iron binding to the enzyme. Structural features of the Cys-deficient mutants, overview) [Nostoc punctiforme]; Cys71, which is located in close proximity to the substrate-binding site, plays a crucial role in maintaining the activity, structure, and stability of the enzyme [Nostoc punctiforme]; physiological function (aldehyde deformylating oxygenase is a key enzyme for alkane biosynthesis in cyanobacteria) [Nostoc punctiforme]
Variants: C107A (site-directed mutagenesis, the mutation does not affect the hydrocarbon producing activity of the enzyme) [Nostoc punctiforme]; C107A/C117A (site-directed mutagenesis, the mutation does not affect the hydrocarbon producing activity of the enzyme) [Nostoc punctiforme]; C117A (site-directed mutagenesis, the mutation does not affect the hydrocarbon producing activity of the enzyme) [Nostoc punctiforme]; C71A (site-directed mutagenesis, the mutant shows reduced hydrocarbon producing activity and facilitated formation of a dimer compared to wild-type enzyme) [Nostoc punctiforme]; C71A/C107A (site-directed mutagenesis, the mutant has reduced activity compared to wild-type, and an activity comparable to or even lower than the activity of the C71A variant) [Nostoc punctiforme]; C71A/C107A/C117A (site-directed mutagenesis, the mutant has reduced activity compared to wild-type, and an activity comparable to or even lower than the activity of the C71A variant) [Nostoc punctiforme]; C71A/C117A (site-directed mutagenesis, the mutant has reduced activity compared to wild-type, and an activity comparable to or even lower than the activity of the C71A variant) [Nostoc punctiforme]; C71S (site-directed mutagenesis, the mutant shows reduced hydrocarbon producing activity and facilitated formation of a dimer compared to wild-type enzyme) [Nostoc punctiforme]
Temperature optimum: 37 °C (in vivo assay at) [Nostoc punctiforme]
Thermal stability: 43 °C (Tm of recombinant mutant C107A/C117A) [Nostoc punctiforme]; 46 °C (Tm of recombinant mutant C71S) [Nostoc punctiforme]; 47 °C (Tm of recombinant mutants C71A, C107A, C117A, and C71A/C117A) [Nostoc punctiforme]; 48 °C (Tm of recombinant mutant C71A/C107A) [Nostoc punctiforme]; 53 °C (Tm of recombinant wild-type) [Nostoc punctiforme]
Cloning: recombinant expression of His-tagged wild-type and mutant enzymes in Escherichia coli strain BL21(DE3)pLysS [Nostoc punctiforme]
Purification: recombinant His-tagged wild-type and mutant enzymes from Escherichia coli strain BL21(DE3)pLysS by nickel affinity chromatography and dialysis [Nostoc punctiforme]
Names used: aldehyde deformylating oxygenase [Nostoc punctiforme]; Npun_R1711 [Nostoc punctiforme]

Jia, C.; Li, M.; Li, J.; Zhang, J.; Zhang, H.; Cao, P.; Pan, X.; Lu, X.; Chang, W. Structural insights into the catalytic mechanism of aldehyde-deformylating oxygenases (2015), Protein Cell, 6, 55-67 .
Organisms: Synechococcus elongatus PCC 7942 = FACHB-805, Synechococcus elongatus PCC 7942 = FACHB-805 R2
Protein: Synpcc7942_1593 (Q54764) (i.e. Synechococcus elongates strain PCC 7942) [Synechococcus elongatus PCC 7942 = FACHB-805, Synechococcus elongatus PCC 7942 = FACHB-805 R2]
Reaction and mechanism: octadecanal + O2 + 2 NADPH + 2 H+ = heptadecane + formate + H2O + 2 NADP+ enzyme structures representing the different states during catalytic reaction [Synechococcus elongatus PCC 7942 = FACHB-805]
Natural substrates and products: a long-chain aldehyde + O2 + 2 NADPH + 2 H+ -> an alkane + formate + H2O + 2 NADP+ [Synechococcus elongatus PCC 7942 = FACHB-805, Synechococcus elongatus PCC 7942 = FACHB-805 R2]
Substrates and products: a long-chain aldehyde + O2 + 2 NADPH + 2 H+ -> an alkane + formate + H2O + 2 NADP+ [Synechococcus elongatus PCC 7942 = FACHB-805, Synechococcus elongatus PCC 7942 = FACHB-805 R2]; the in vitro reaction catalyzed by cADO requires both the dioxygen as co-substrate and the presence of a reducing system, which provides four electrons per turnover and can either be biological (ferredoxin, ferredoxin reductase, and NADPH) or chemical (phenazine methosulfate and NADH); products: (not stated) [Synechococcus elongatus PCC 7942 = FACHB-805, Synechococcus elongatus PCC 7942 = FACHB-805 R2]; n-heptanal + O2 + 2 NADPH + 2 H+ -> n-hexane + formate + H2O + 2 NADP+ [Synechococcus elongatus PCC 7942 = FACHB-805, Synechococcus elongatus PCC 7942 = FACHB-805 R2]
Cofactors: NADPH [Synechococcus elongatus PCC 7942 = FACHB-805]
Metals and ions: Fe2+ di-iron center, Glu144 is one of the iron-coordinating residues and plays a vital role in the catalytic reaction of cADO. The helix, in which Glu144 resides, exhibits two distinct conformations that correlate with the different binding states of the di-iron center in cADO structures. The highly labile feature of cADO di-iron center seems to be responsible for the low enzymatic activity. Six conservative amino acids, loctaed in two EX28-29EX2H motifs, from four helices (Glu32 from helix H1, Glu115 from helix H4, Glu60 and His63 from helix H2, and Glu144 and His147 from helix H5) act as metal ligands. The WT0 structure is characterized by losing the di-iron cluster and by exhibiting a distorted conformation of helix H5. This structure is likely to represent the inactive state of SeADO, as it has lost its cofactor iron [Synechococcus elongatus PCC 7942 = FACHB-805]
Function: evolution the enzyme belongs to the superfamily of ferritin-like di-iron proteins with conserved sequence of two EX28-29EX2H motifs [Synechococcus elongatus PCC 7942 = FACHB-805]; metabolism cyanobacterial aldehyde-deformylating oxygenase (cADO), which catalyzes the conversion of Cn fatty aldehyde to its corresponding Cn-1 alk(a/e)ne, is a key enzyme in fatty alk(a/e)ne biosynthesis pathway [Synechococcus elongatus PCC 7942 = FACHB-805]; Glu144, one of the iron-coordinating residues, plays a vital role in the catalytic reaction of cADO. The helix, in which Glu144 resides, exhibits two distinct conformations that correlate with the different binding states of the di-iron center in cADO structures. Enzyme structure analysis, comparisons of wild-type and mutant structures, overview. A continuous tube-shaped non-protein electron density, resembling a lipid molecule, is observed close to the di-iron center in all structures but the Y122F structure, a hydrophobic substrate channel in SeADO is described [Synechococcus elongatus PCC 7942 = FACHB-805]; physiological function cyanobacterial aldehyde-deformylating oxygenase (cADO) catalyzes the conversion of Cn fatty aldehyde to its corresponding Cn-1 alk(a/e)ne with low activity due to a highly labile feature of cADO di-iron center [Synechococcus elongatus PCC 7942 = FACHB-805]
Variants: F86Y/F87Y site-directed mutagenesis, structure comparison with the wild-type enzyme [Synechococcus elongatus PCC 7942 = FACHB-805]; enzyme structure analysis, comparisons of wild-type and mutant structures, overview [Synechococcus elongatus PCC 7942 = FACHB-805]; Y122F site-directed mutagenesis, structure comparison with the wild-type enzyme [Synechococcus elongatus PCC 7942 = FACHB-805]
Subunits: More enzyme structure analysis, comparisons of wild-type and mutant structures, overview [Synechococcus elongatus PCC 7942 = FACHB-805]
Temperature optimum: 37 assay at [Synechococcus elongatus PCC 7942 = FACHB-805]
Crystal structure: purified recombinant enzyme in both its iron-free and iron-bound forms or with bound substrate, and of mutants Y122F and F86Y/F87Y, sitting drop vapor diffusion method, from reservoir solution of 0.2 mol/l Mg2+, 0.1 mol/l Tris, pH 8.5, 30% w/v PEG 4000, for the iron-bound crystals, 4 mM ferrous ammonium sulfate is added to SeADO protein solutions right before crystallization, and for the substrate-bound enzyme, 0.2mol/l L-proline, 0.1mol/l HEPES, pH 7.1, 25% w/v PEG 1500 is used, 18°C, X-ray diffraction structure determination and analysis at 1.71-2.9 A resolution [Synechococcus elongatus PCC 7942 = FACHB-805]
Cloning: gene Synpcc7942_1593, sequence comparisons, recombinant expression of His-tagged wild-type and mutant enzymes in Escherichia coli strain BL21(DE3) [Synechococcus elongatus PCC 7942 = FACHB-805]
Purification: recombinant His-tagged wild-type and mutant enzymes from Escherichia coli strain BL21(DE3) by nickel affinity chromatography and gel filtration, followed by ultrafiltration [Synechococcus elongatus PCC 7942 = FACHB-805]
Names used: aldehyde-deformylating oxygenase [Synechococcus elongatus PCC 7942 = FACHB-805]; cADO [Synechococcus elongatus PCC 7942 = FACHB-805]; erial aldehyde-deformylating oxygenase [Synechococcus elongatus PCC 7942 = FACHB-805]; SeADO [Synechococcus elongatus PCC 7942 = FACHB-805]; Synpcc7942_1593 [Synechococcus elongatus PCC 7942 = FACHB-805]
pH Optimum: 7.2 assay at [Synechococcus elongatus PCC 7942 = FACHB-805]